Pathway figure: Factors influencing the exhausted state of NK cells
Paper: Mechanisms of tumor cell evasion from NK cell-mediated killing and advances in NK cell-based cancer immunotherapy. Rulin Zheng, et al. Pharm Sci Adv. 2026 Dec;4(NA). PMC12964005, F1
Candidate Homo sapiens genes, from OCR of the figure and alias matching: CD4, TGFB1, TIGIT, LAG3, FBP1, SMAD7, SMAD3, ID2, IRF2, MTOR, CD48
Candidate Mus musculus genes, from OCR of the figure and alias matching: Cd4, Tgfb1, Tigit, Fbp1, Smad7, Smad3, Id2, Irf2, Mtor, Cd48

Caption: Factors influencing the exhausted state of NK cells.The exhaustion of NK cells in the TME is regulated by multiple factors which results in NK cell function impairment due to: the downregulated expression of NK cell-activating receptors (e.g., NKG2D, DNAM-1, NKp30), the reduced secretion of effector cytokines (such as IFN-γ), and the upregulated expression of immunosuppressive molecules (e.g., PD-1, NKG2A, TIGIT, CD96, TIM-3, LAG-3). Additionally, transforming growth factor-β (TGF-β) secreted by tumor cells, cancer-associated fibroblasts (CAFs), and extracellular vesicles (EVs); hypoxic microenvironment; indoleamine 2,3-dioxygenase (IDO); prostaglandin E2 (PGE2); and immunosuppressive cells including macrophages, regulatory T cells (Treg), and myeloid-derived suppressor cells (MDSC) are involved in regulating NK cell exhaustion through multiple pathways
